Dry eye disease-related altered metabolic pathway network of the significantly regulated metabolites
A Set of Global Metabolomic Biomarker Candidates to Predict the Risk of Dry Eye Disease. Yaping Jiang, et al. Front Cell Dev Biol. 2020;8:344. PMC7295093, F7

Dry eye disease-related altered metabolic pathway network of the significantly regulated metabolites. Several metabolic pathways of amino acids were activated: tryptophan, arginine-proline, and cysteine-methionine metabolism. Notably, phenylalanine-tyrosine-tryptophan biosynthesis, glycine-serine-threonine metabolism, and valine-leucine-isoleucine biosynthesis were decreased. The increased levels of malate, citric acid, fumarate, and lactic acid indicated significant elevation of the tricarboxylic acid (TCA) cycle and glycolysis or gluconeogenesis. Metabolites of adenine, guanine, and inosine were significantly inhibited, suggesting decreased purine metabolism. Histidine and glutathione metabolism was inhibited, indicated by a decrease in urocanic acid, pyroglutamic acid, oxidized glutathione, and spermine. Pyrimidine metabolism was inhibited as indicated by the levels of uridine and uracil.
